Reaction catalysed:
- glutaryl-CoA + oxidized [electron-transfer flavoprotein] + 2 H(+) = (2E)-butenoyl-CoA + reduced [electron-transfer flavoprotein] + CO2
Rhea reactions: glutaryl-CoA + oxidized [electron-transfer flavoprotein] + 2 H(+) = (2E)-butenoyl-CoA + reduced [electron-transfer flavoprotein] + CO2 (RHEA:13389)
Cofactors recorded on its proteins: FAD (8)
Pathways recorded on its proteins:
- Amino-acid metabolism; lysine degradation (7)
- Amino-acid metabolism; tryptophan metabolism (7)

Swiss-Prot proteins (8 in 8 organisms):
- Bos taurus (Bovine): GCDH (Q2KHZ9)
- Caenorhabditis elegans: F54D5.7 (Q20772)
- Dictyostelium discoideum (Social amoeba): gcdh (Q54R47)
- Drechslerella dactyloides (Nematode-trapping fungus) (Arthrobotrys dactyloides): Dda_8447 (A0AAD6NFV5)
- Homo sapiens (Human): GCDH (Q92947)
- Macaca fascicularis (Crab-eating macaque) (Cynomolgus monkey): GCDH (Q8HXX8)
- Mus musculus (Mouse): Gcdh (Q60759)
- Sus scrofa (Pig): GCDH (P81140)

This is EC 1.3.8.6, glutaryl-CoA dehydrogenase (ETF).
Other names: glutaryl-CoA dehydrogenase
Class: Oxidoreductases (EC 1.-.-.-) > Acting on the CH-CH group of donors (EC 1.3.-.-) > With a flavin as acceptor (EC 1.3.8.-)
Comments:
- The enzyme catalyzes the oxidation of glutaryl-CoA to glutaconyl-CoA (which remains bound to the enzyme), and the decarboxylation of the latter to crotonyl-CoA (cf. EC 7.2.4.5).
- FAD is the electron acceptor in the oxidation of the substrate, and its reoxidation by electron-transfer flavoprotein completes the catalytic cycle.
- The anaerobic, sulfate-reducing bacterium Desulfococcus multivorans contains two glutaryl-CoA dehydrogenases: a decarboxylating enzyme (this entry), and a non-decarboxylating enzyme that only catalyzes the oxidation to glutaconyl-CoA (EC 1.3.99.32).
- Formerly EC 1.3.99.7.
